MNXR155148: Transport of 3-Hydroxy-Isovalerate, Extracellular

Reaction: 3-hydroxyisovaleric acid (MNXM36533) [side 1] = 3-hydroxyisovaleric acid (MNXM36533) [side 2]
Mass and charge balanced. Transport between compartments.

The same reaction in each source database:
- BiGG 3HIVActe (Transport of 3-Hydroxy-Isovalerate, Extracellular): 3-Hydroxyisovaleric Acid [extracellular] = 3-Hydroxyisovaleric Acid [cytosol]
- BiGG 3HIVActm (Transport of 3-Hydroxy-Isovalerate, Mitochondrial): 3-Hydroxyisovaleric Acid [cytosol] = 3-Hydroxyisovaleric Acid [mitochondrion]
- BiGG CE2028t (Transport for Beta-Hydroxy-Beta-Methylbutyrate): Beta-hydroxy-beta-methylbutyrate [extracellular] = Beta-hydroxy-beta-methylbutyrate [cytosol]
- BiGG EX_3hivac_e (Exchange of 3-Hydroxy-Isovalerate): 3-Hydroxyisovaleric Acid [model boundary] = 3-Hydroxyisovaleric Acid [extracellular]
- BiGG EX_CE2028_e (Exchange of Beta-Hydroxy-Beta-Methylbutyrate): Beta-hydroxy-beta-methylbutyrate [model boundary] = Beta-hydroxy-beta-methylbutyrate [extracellular]
- VMH 3HIVActe: 3-Hydroxyisovaleric Acid [cytosol] => 3-Hydroxyisovaleric Acid [extracellular]
- VMH 3HIVActm: 3-Hydroxyisovaleric Acid [mitochondrion] => 3-Hydroxyisovaleric Acid [cytosol]
- VMH CE2028t: 3-Hydroxyisovaleric acid [cytosol] => 3-Hydroxyisovaleric acid [extracellular]
